MNXR167889: reaction in the MetaNetX namespace

Reaction: FADH2 + (2E,9E)-octadecadienoyl-CoA + 2 H(+) = FAD + (9E)-octadecenoyl-CoA
Mass and charge balanced.

The same reaction in each source database:
- Rhea 40867: (9E)-octadecenoyl-CoA + FAD + H(+) = (2E,9E)-octadecadienoyl-CoA + FADH2
